Curated chemical-gene interactions, Comparative Toxicogenomics Database
Organism: organism not stated

The compound affects the expression of:
- PLAUR, SERPINE1 (PMID 21788198)

The compound results in decreased expression of:
- CCL2 (PMID 21788198)

Compound: tetrachloroisophthalonitrile (MeSH C005806)
